dTDP-3-acetamido-3,6-dideoxy-α-D-glucose biosynthesis

Organisms with evidence: Escherichia coli str. K-12 substr. MG1655, Saccharopolyspora spinosa, Haloferax volcanii, Streptomyces antibioticus, Saccharopolyspora erythraea NRRL 2338, Escherichia coli, Streptomyces sp. KCTC 0041BP, Aneurinibacillus thermoaerophilus, Streptomyces venezuelae, Actinoalloteichus caeruleus, Streptomyces argillaceus, Streptomyces ravidus, Streptomyces fradiae, Streptomyces peucetius subsp. caesius, Sulfurisphaera tokodaii, Micromonospora megalomicea, Streptomyces venezuelae ATCC 10712, Thermoanaerobacterium thermosaccharolyticum
Source: MetaCyc
The source copy stores no step order; order and directions below are inferred from shared metabolites.

Steps:
1. dTTP + α-D-glucopyranose 1-phosphate + H+ => dTDP-α-D-glucose + diphosphate (EC 2.7.7.24; DTDPGLUCOSEPP-RXN)
   enzyme: dTDP-glucose pyrophosphorylase [Escherichia coli], encoded by rffH (b3789); located in cytosol
   enzyme: glucose-1-phosphate thymidylyltransferase [Saccharopolyspora spinosa], encoded by gtt (Q93EK1)
   enzyme: glucose-1-phosphate thymidylyltransferase [Haloferax volcanii], encoded by agl11 (HVO_2057)
   enzyme: glucose-1-phosphate thymidylyltransferase [Streptomyces antibioticus], encoded by oleS (Q9RR29)
   enzyme: glucose-1-phosphate thymidylyltransferase [Saccharopolyspora erythraea], encoded by rfbA (A4FPS2)
   enzyme: glucose-1-phosphate thymidylyltransferase [Escherichia coli], encoded by rmlA (Q6E7F3)
   enzyme: glucose-1-phosphate thymidylyltransferase [Streptomyces sp. KCTC 0041BP], encoded by gerD (Q331R2)
   enzyme: glucose-1-phosphate thymidylyltransferase [Aneurinibacillus thermoaerophilus], encoded by rmlA (Q6T1W3)
   enzyme: glucose-1-phosphate thymidylyltransferase [Streptomyces venezuelae], encoded by desIII (Q9ZGH2), jadQ
   enzyme: glucose-1-phosphate thymidylyltransferase [Actinoalloteichus caeruleus], encoded by novV (Q9L9E6)
   enzyme: dTDP-glucose pyrophosphorylase [Escherichia coli], encoded by rfbA (b2039); cofactors: Mg2+; inhibited by UDP-D-glucose (competitive), diphosphate, dTDP-β-L-rhamnose, dTDP-α-D-glucose; located in cytosol
   enzyme: glucose-1-phosphate thymidylyltransferase, gene not recorded
   enzyme: glucose-1-phosphate thymidylyltransferase [Streptomyces argillaceus], encoded by mtmD (Q194R4)
   enzyme: glucose-1-phosphate thymidylyltransferase [Streptomyces ravidus], encoded by ravd (D1H0J0)
   enzyme: glucose-1-phosphate thymidylyltransferase [Streptomyces fradiae], encoded by tylA1 (Q54143)
   enzyme: glucose-1-phosphate thymidylyltransferase [Streptomyces peucetius subsp. caesius], encoded by dnmL (C6K8M0)
   enzyme: glucose-1-phosphate thymidylyltransferase [Sulfolobus tokodaii], encoded by ST0452 (STK_04520); cofactors: Mg2+
   enzyme: glucose-1-phosphate thymidylyltransferase [Micromonospora megalomicea], encoded by megL
2. dTDP-α-D-glucose => H2O + dTDP-4-dehydro-6-deoxy-α-D-glucopyranose (EC 4.2.1.46; DTDPGLUCDEHYDRAT-RXN)
   enzyme: dTDP-glucose 4,6-dehydratase [Streptomyces sp. KCTC 0041BP], encoded by gerE (Q331R3); cofactors: NAD+
   enzyme: dTDP-glucose 4,6-dehydratase [Escherichia coli], encoded by rmlB (Q6E7F4)
   enzyme: dTDP-glucose 4,6-dehydratase [Aneurinibacillus thermoaerophilus], encoded by rmlB (Q6T1W2)
   enzyme: dTDP-glucose 4,6-dehydratase [Streptomyces venezuelae], encoded by desIV (Q9ZGH3), jadT (Q939Q5)
   enzyme: dTDP-glucose 4,6-dehydratase [Actinoalloteichus caeruleus], encoded by novT (Q9L9E8)
   enzyme: dTDP-glucose 4,6-dehydratase, gene not recorded
   enzyme: dTDP-glucose 4,6-dehydratase [Streptomyces fradiae], encoded by tylA2 (Q54144)
   enzyme: dTDP-glucose 4,6-dehydratase [Escherichia coli], encoded by rfbB (b2041); cofactors: NAD+; inhibited by R'C(R)SH, dTDP-6-deoxy-α-D-glucose (competitive); located in cytosol
   enzyme: dTDP-glucose 4,6-dehydratase [Streptomyces argillaceus], encoded by mtmE (Q194R3)
   enzyme: dTDP-D-glucose 4,6-dehydratase [Streptomyces peucetius subsp. caesius], encoded by dnmM (Q9R5L1); cofactors: NAD+
   enzyme: dTDP-glucose 4,6-dehydratase [Streptomyces ravidus], encoded by ravE (D1H0J1); cofactors: NAD+
   enzyme: dTDP-glucose 4,6-dehydratase [Streptomyces antibioticus], encoded by oleE (Q9RR28)
   enzyme: dTDP-glucose-4,6-dehydratase [Haloferax volcanii], encoded by agl12 (HVO_2059)
   enzyme: dTDP-glucose 4,6-dehydratase [Saccharopolyspora erythraea], encoded by gdh (Q54116); cofactors: NAD+; inhibited by dTTP (competitive), dTDP (competitive)
   enzyme: dTDP-glucose 4,6-dehydratase [Escherichia coli], encoded by rffG (b3788); cofactors: NAD+; located in cytosol
   enzyme: dTDP-glucose 4,6-dehydratase [Saccharopolyspora spinosa], encoded by gdh (Q93EK0); activated by NAD+
   enzyme: dTDP-glucose 4,6-dehydratase [Micromonospora megalomicea], encoded by megM
3. dTDP-4-dehydro-6-deoxy-α-D-glucopyranose => dTDP-3-dehydro-6-deoxy-α-D-glucopyranose (EC 5.3.2.4; RXN-12840)
   enzyme: TDP-4-oxo-6-deoxy-α-D-glucose-3,4-oxoisomerase [Thermoanaerobacterium thermosaccharolyticum], encoded by qdtA (Q6TFC5)
   enzyme: TDP-4-oxo-6-deoxy-α-D-glucose-3,4-oxoisomerase, gene not recorded (protein TDP-4-oxo-6-deoxy-α-D-glucose-3,4-oxoisomerase monomer)
   enzyme: TDP-4-oxo-6-deoxy-alpha-D-glucose-3,4-oxoisomerase [Streptomyces fradiae], encoded by tyl1a
4. dTDP-3-dehydro-6-deoxy-α-D-glucopyranose + L-glutamate <=> dTDP-3-amino-3,6-dideoxy-α-D-glucopyranose + 2-oxoglutarate (EC 2.6.1.89; RXN-12810)
   enzyme: dTDP-3-amino-3,6-dideoxy-α-D-glucopyranose transaminase [Streptomyces fradiae], encoded by tylB (Q54142); cofactors: pyridoxal 5'-phosphate
   enzyme: dTDP-3-amino-3,6-dideoxy-α-D-glucopyranose transaminase [Thermoanaerobacterium thermosaccharolyticum], encoded by qdtB (Q6TFC4); cofactors: pyridoxal 5'-phosphate
5. dTDP-3-amino-3,6-dideoxy-α-D-glucopyranose + acetyl-CoA => dTDP-3-acetamido-3,6-dideoxy-α-D-glucopyranose + coenzyme A + H+ (EC 2.3.1.-; RXN-14735)
   enzyme: dTDP-3-amino-3,6-dideoxy-α-D-glucopyranose:acetyl-CoA acetyltransferase [Thermoanaerobacterium thermosaccharolyticum], encoded by qdtC (Q6TFC6)

Genes (36): rffH, gtt, agl11, oleS, rfbA, rmlA, gerD, desIII, novV, mtmD, ravd, tylA1, dnmL, ST0452, megL, jadQ, gerE, rmlB, desIV, novT, tylA2, rfbB, jadT, mtmE, dnmM, ravE, oleE, agl12, gdh, rffG, megM, qdtA, tyl1a, tylB, qdtB, qdtC

Identifier: PWY-7318
Synonyms: dTDP-3-acetamido-3,6-dideoxy-α-D-glucose biosynthesis; dTDP-3-acetamido-3,6-dideoxy-α-D-glucopyranose biosynthesis
Pathway class: dTDP-sugar Biosynthesis
Part of: superpathway of dTDP-glucose-derived O-antigen building blocks biosynthesis
Expected taxonomic range: Bacteria
Key reactions: dTDP-3-amino-3,6-dideoxy-alpha-D-glucopyranose:acetyl-CoA acetyltransferase
